MIR4797 (Homo sapiens): relations recorded in Comparative Toxicogenomics Database

MIR4797 is affected by sodium arsenite [PMID 28972549, 34032870].